# 3,6-Dichloropyridine-2,5-diol
KEGG compound C22285

## Properties
Formula: C5H3Cl2NO2
Exact mass: 178.9541
Mol weight: 179.99

## Reactions
3,6-Dichloropyridine-2,5-diol + FADH2 + Oxygen <=> 6-Chloro-3-hydroxypyridine-2,5-dione + Cl- + FAD + H2O (R12618, EC 1.14.14.172)
